PARP11 (Homo sapiens): relations recorded in HumanCyc
The pairs below are inferred automatically from reactions and complexes. Any citations are for those, not for the pair itself.

PARP11 catalyses a step that precedes the step catalysed by NAMPT [PMID 16783377]; NNMT.
PARP11 controls production of nicotinamide.